MNXR170993: scopoletin,2-oxoglutarate:oxygen oxidoreductase (8-hydroxylating)

Reaction: 2-oxoglutarate + scopoletin + O2 = CO2 + succinate + fraxetin
Mass and charge balanced.
Compounds:
- 2-oxoglutarate (MNXM1368744; chebi:16810), C5H4O5, charge -2, SMILES O=C([O-])CCC(=O)C(=O)[O-]
- scopoletin (MNXM3357; chebi:17488), C10H8O4, charge 0, SMILES COC1=C(O)C=C2OC(=O)C=CC2=C1
- O2 (MNXM735438; chebi:15379), O2, charge 0, SMILES O=O
- CO2 (MNXM13; chebi:16526), CO2, charge 0, SMILES O=C=O
- succinate (MNXM25; chebi:30031), C4H4O4, charge -2, SMILES O=C([O-])CCC(=O)[O-]
- fraxetin (MNXM53872; chebi:5169), C10H8O5, charge 0, SMILES COC1=C(O)C(O)=C2OC(=O)C=CC2=C1
EC numbers: 1.14.11.60 (scopoletin 8-hydroxylase)

The same reaction in each source database:
- KEGG R12222 (scopoletin,2-oxoglutarate:oxygen oxidoreductase (8-hydroxylating)): Scopoletin + 2-Oxoglutarate + Oxygen <=> Fraxetin + Succinate + CO2
- MetaCyc RXN-20027: scopoletin + 2-oxoglutarate + dioxygen => fraxetin + succinate + CO2
- Rhea 57848: scopoletin + 2-oxoglutarate + O2 = fraxetin + succinate + CO2
